Organism: Mus musculus
Source: TRRUST v2
Content: regulatory links found by sentence-based text mining and checked by hand

Activated targets (1):
- Lhb (luteinizing hormone beta): PMID 17244763

Transcription factor: Gnrh1 (gonadotropin releasing hormone 1)
